Curated chemical-gene interactions, Comparative Toxicogenomics Database
Organism: Sus scrofa

The compound results in decreased expression of mRNA:
- CAPN1 (PMID 9728040)

Compound: Nitrogen Dioxide (MeSH D009585)
